a 2'-deoxyribonucleoside 5'-phosphate + dGTP = a 2'-deoxyribonucleoside 5'-diphosphate + dGDP
Rhea reaction RHEA:62128

Participants:
- a 2'-deoxyribonucleoside 5'-phosphate [2'-deoxynucleoside 5'-monophosphate(2−)]: CHEBI:65317; formula C5H8O6PR, charge -2; SMILES *[C@H]1C[C@H](O)[C@@H](COP(=O)([O-])[O-])O1
- dGTP [dGTP(4−)]: CHEBI:61429; formula C10H12N5O13P3, charge -4; SMILES Nc1nc2c(ncn2[C@H]2C[C@H](O)[C@@H](COP(=O)([O-])OP(=O)([O-])OP(=O)([O-])[O-])O2)c(=O)[nH]1
- a 2'-deoxyribonucleoside 5'-diphosphate [2'-deoxyribonucleoside 5'-diphosphate(3−)]: CHEBI:73316; formula C5H8O9P2R, charge -3; SMILES *[C@H]1C[C@H](O)[C@@H](COP(=O)([O-])OP(=O)([O-])[O-])O1
- dGDP [dGDP(3−)]: CHEBI:58595; formula C10H12N5O10P2, charge -3; SMILES Nc1nc2c(ncn2[C@H]2C[C@H](O)[C@@H](COP(=O)([O-])OP(=O)([O-])[O-])O2)c(=O)[nH]1
Reaction SMILES (left to right): *[C@H]1C[C@H](O)[C@@H](COP(=O)([O-])[O-])O1.N/C1=N/C2=C(N=CN2[C@H]2C[C@H](O)[C@@H](COP(=O)([O-])OP(=O)([O-])OP(=O)([O-])[O-])O2)C(=O)N1>>*[C@H]1C[C@H](O)[C@@H](COP(=O)([O-])OP(=O)([O-])[O-])O1.N/C1=N/C2=C(N=CN2[C@H]2C[C@H](O)[C@@H](COP(=O)([O-])OP(=O)([O-])[O-])O2)C(=O)N1
Status: approved, chemically balanced.
Gene Ontology function: GO:0106367 deoxynucleoside phosphate kinase activity, dGTP as phosphate donor
General form of 2 reaction(s):
- dGMP + dGTP = 2 dGDP (RHEA:62144)
- dTMP + dGTP = dGDP + dTDP (RHEA:62148)
